MNXR167373: reaction in the MetaNetX namespace

Reaction: hexadecanoyl-CoA + a 1-O-(1Z-alkenyl)-sn-glycero-3-phosphoethanolamine = 1-O-(1Z)-alkenyl-2-hexadecanoyl-sn-glycero-3-phosphoethanolamine + CoA
Not balanced or not checked.
Compounds:
- hexadecanoyl-CoA (MNXM1106160; chebi:57379), C37H62N7O17P3S, charge -4, SMILES CCCCCCCCCCCCCCCC(=O)SCCNC(=O)CCNC(=O)[C@H](O)C(C)(C)COP(=O)([O-])OP(=O)([O-])OC[C@H]1O[C@@H](N2C=NC3=C2N=CN=C3N)[C@H](O)[C@@H]1OP(=O)([O-])[O-]
- a 1-O-(1Z-alkenyl)-sn-glycero-3-phosphoethanolamine (MNXM1107282; chebi:77288), C7H15NO6P*, charge 0, SMILES [*]/C=C\OC[C@@H](O)COP(=O)([O-])OCC[NH3+]
- 1-O-(1Z)-alkenyl-2-hexadecanoyl-sn-glycero-3-phosphoethanolamine (MNXM146817; chebi:77303), C23H45NO7P*, charge 0, SMILES [*]/C=C\OC[C@H](COP(=O)([O-])OCC[NH3+])OC(=O)CCCCCCCCCCCCCCC
- CoA (MNXM727276; chebi:57287), C21H32N7O16P3S, charge -4, SMILES CC(C)(COP(=O)([O-])OP(=O)([O-])OC[C@H]1O[C@@H](N2C=NC3=C2N=CN=C3N)[C@H](O)[C@@H]1OP(=O)([O-])[O-])[C@@H](O)C(=O)NCCC(=O)NCCS

The same reaction in each source database:
- Rhea 37755: a 1-O-(1Z-alkenyl)-sn-glycero-3-phosphoethanolamine + hexadecanoyl-CoA = 1-O-(1Z)-alkenyl-2-hexadecanoyl-sn-glycero-3-phosphoethanolamine + CoA
